Organism: Homo sapiens

Regulation collected from pathway and interaction resources:
- ATM (Serine-protein kinase ATM) acts on [this gene product] [SPIKE; PMID 17525332]
- ATR (Serine/threonine-protein kinase ATR) acts on [this gene product] [SPIKE; PMID 18077418]
- CBX3 (Chromobox protein homolog 3) activates [this gene product] [SIGNOR; PMID 28167679]
- Signalling regulators without a cited paper, each activates [this gene product]: PDPK1 [Wang]; STK17A [PhosphoNetworks, Wang]
- AR (Androgen receptor) regulates transcription of [this gene product] [HTRIdb; PMID 20610535]
- Binding partners, no direction known: DBN1 [HPRD, SPIKE; PMID 16169070]; MAU2 [DIP, HINT, IntAct, Lit-BM-17; PMID 16802858, 21934712, 26496610, 28167679]; PRSS23 [HPRD, SPIKE; PMID 16169070]

Intercellular roles and location: intracellular

Target: NIPBL
Identifier: Q6KC79
Protein name: Nipped-B-like protein